Relations of Homo sapiens MIR210 in Comparative Toxicogenomics Database, through Pathway Commons
Gene-to-gene relations here were derived automatically, often by joining two papers through a shared chemical. They need not mean that one gene acts on the other.

MIR210 has its expression controlled by PRAM1.
MIR210 is affected by 4,4'-sulfonyldiphenol [PMID 31601247]; Arsenic Trioxide [PMID 18941112, 21175813]; Carbon [PMID 26068961]; Licochalcone B [PMID 33647349]; N-methyl-4-phenylpyridinium [PMID 29030221]; Resveratrol [PMID 23557933]; all-trans-retinoic acid [PMID 18941112, 23284745]; benzo[a]pyrene [PMID 27901495]; butanal [PMID 26079696]; chromium(6+) [PMID 35101437]; crocidolite asbestos [PMID 32311379]; decabromodiphenyl ether [PMID 34166751]; dioxygen [PMID 23579275, 25351418, 25846647]; doxorubicin [PMID 26842497]; fulvestrant [PMID 31601247]; mibolerone [PMID 25846647]; paracetamol [PMID 27397436, 28545106, 29067470]; pentanal [PMID 26079696]; propanal [PMID 26079696]; sodium arsenite [PMID 29207610]; toluene [PMID 28245982].